A drug

[Properties]
  Formula: C22H36O2Si
  Exact mass: 360.2485
  Mol weight: 360.60

[Efficacy]
  Anabolic, Androgen receptor agonist

[Targets]
  NR3C4 (AR)

[Class]
  Hormonal agent
  DG01590  Androgen receptor agonist

The drug described above: Silandrone (USAN/INN)
KEGG drug D05837

[Classification]
  Drug groups > Hormonal agent > DG01590  Androgen receptor agonist
  Target-based classification of drugs > Nuclear receptors > Estrogen like receptors > 3-Ketosteroid receptor > NR3C4 (AR)

[Cross-references]
  CAS: 5055-42-5
  PubChem: 47207498
  ChEBI: 177400
  NIKKAJI: J8.804H
